Organism: Mus musculus
Source: CellChatDB v2

Ligand -> receptor pairs (+ joins subunits):
- Slurp1 -> Chrnb1 (secreted signaling; KEGG: mmu04080)
- Slurp1 -> Chrnb2 (secreted signaling; KEGG: mmu04080)
- Slurp1 -> Chrnb3 (secreted signaling; KEGG: mmu04080)
- Slurp1 -> Chrnb4 (secreted signaling; KEGG: mmu04080)
- Slurp1 -> Chrna1 (secreted signaling; KEGG: mmu04080)
- Slurp1 -> Chrna2 (secreted signaling; KEGG: mmu04080)
- Slurp1 -> Chrna3 (secreted signaling; KEGG: mmu04080)
- Slurp1 -> Chrna4 (secreted signaling; KEGG: mmu04080)
- Slurp1 -> Chrna5 (secreted signaling; KEGG: mmu04080)
- Slurp1 -> Chrna6 (secreted signaling; KEGG: mmu04080)
- Slurp1 -> Chrna9 (secreted signaling; KEGG: mmu04080)
- Slurp1 -> Chrna10 (secreted signaling; KEGG: mmu04080)
- Slurp1 -> Chrnd (secreted signaling; KEGG: mmu04080)
- Slurp1 -> Chrne (secreted signaling; KEGG: mmu04080)
- Slurp1 -> Chrng (secreted signaling; KEGG: mmu04080)
- Slurp1 -> Chrna7 (secreted signaling; KEGG: mmu04080; PMID 29545933)
- Slurp2 -> Chrnb1 (secreted signaling; KEGG: mmu04080)
- Slurp2 -> Chrnb2 (secreted signaling; KEGG: mmu04080)
- Slurp2 -> Chrnb3 (secreted signaling; KEGG: mmu04080)
- Slurp2 -> Chrnb4 (secreted signaling; KEGG: mmu04080)
- Slurp2 -> Chrna1 (secreted signaling; KEGG: mmu04080)
- Slurp2 -> Chrna2 (secreted signaling; KEGG: mmu04080)
- Slurp2 -> Chrna3 (secreted signaling; KEGG: mmu04080)
- Slurp2 -> Chrna4 (secreted signaling; KEGG: mmu04080)
- Slurp2 -> Chrna5 (secreted signaling; KEGG: mmu04080)
- Slurp2 -> Chrna6 (secreted signaling; KEGG: mmu04080)
- Slurp2 -> Chrna7 (secreted signaling; KEGG: mmu04080)
- Slurp2 -> Chrna9 (secreted signaling; KEGG: mmu04080)
- Slurp2 -> Chrna10 (secreted signaling; KEGG: mmu04080)
- Slurp2 -> Chrnd (secreted signaling; KEGG: mmu04080)
- Slurp2 -> Chrne (secreted signaling; KEGG: mmu04080)
- Slurp2 -> Chrng (secreted signaling; KEGG: mmu04080)

Ligand-side genes: Slurp1 (Secreted Ly-6/uPAR-related protein 1); Slurp2 (Secreted Ly-6/uPAR domain-containing protein 2)
Receptor genes: Chrna1 (Acetylcholine receptor subunit alpha); Chrna10; Chrna2 (Neuronal acetylcholine receptor subunit alpha-2); Chrna3 (Neuronal acetylcholine receptor subunit alpha-3); Chrna4 (Neuronal acetylcholine receptor subunit alpha-4); Chrna5 (Neuronal acetylcholine receptor subunit alpha-5); Chrna6 (Neuronal acetylcholine receptor subunit alpha-6); Chrna7 (Neuronal acetylcholine receptor subunit alpha-7); Chrna9; Chrnb1 (Acetylcholine receptor subunit beta); Chrnb2 (Neuronal acetylcholine receptor subunit beta-2); Chrnb3 (Neuronal acetylcholine receptor subunit beta-3); Chrnb4 (Neuronal acetylcholine receptor subunit beta-4); Chrnd (Acetylcholine receptor subunit delta); Chrne (Acetylcholine receptor subunit epsilon); Chrng (Acetylcholine receptor subunit gamma)

Signalling family: SLURP signalling